Pathway: glycolysis
Organism: Francisella tularensis subsp. mediasiatica (strain FSC147)

Class: Carbohydrate degradation

Sub-pathway: D-glyceraldehyde 3-phosphate and glycerone phosphate from D-glucose
Step 2 of 4: Glucose-6-phosphate isomerase, gene pgi (FTM_1328), UniProt B2SDF7, EC 5.3.1.9
  alpha-D-glucose 6-phosphate = beta-D-fructose 6-phosphate [RHEA:11816]
  Location: Cytoplasm
  Evidence for the pathway: by sequence model

Sub-pathway: D-glyceraldehyde 3-phosphate from glycerone phosphate
Step 1 of 1: Triosephosphate isomerase, gene tpiA (FTM_0144), UniProt B2SEZ7, EC 5.3.1.1
  D-glyceraldehyde 3-phosphate = dihydroxyacetone phosphate [RHEA:18585]
  Location: Cytoplasm
  Function: Involved in the gluconeogenesis. Catalyzes stereospecifically the conversion of dihydroxyacetone phosphate (DHAP) to D-glyceraldehyde-3-phosphate (G3P).
  Evidence for the pathway: by sequence model

Sub-pathway: pyruvate from D-glyceraldehyde 3-phosphate
Step 2 of 5: Phosphoglycerate kinase, gene pgk (FTM_0655), UniProt B2SFU7, EC 2.7.2.3
  (2R)-3-phosphoglycerate + ATP = (2R)-3-phospho-glyceroyl phosphate + ADP [RHEA:14801]
  Location: Cytoplasm
  Evidence for the pathway: by sequence model
